Swimming behavior enabled by atp5f1a Drer
GO-CAM causal activity model. Organism: Danio rerio.
Gene products: atp5f1a

Activities:
1. activity of atp5f1a [mutant phenotype: PMID 41053757]
   is causally upstream of or within axon development [mutant phenotype: PMID 41053757]
2. activity of atp5f1a [mutant phenotype: PMID 41053757]
   is causally upstream of or within swimming behavior [mutant phenotype: PMID 41053757]
3. activity of atp5f1a [mutant phenotype: PMID 41053757]
   is causally upstream of or within regulation of autophagy [mutant phenotype: PMID 41053757]
4. activity of atp5f1a [mutant phenotype: PMID 41053757]
   is causally upstream of or within mitochondrial proton-transporting ATP synthase complex assembly [mutant phenotype: PMID 41053757]